D-Serine (cpd00550) in ModelSEED biochemistry

formula C3H7NO3, charge 0, mass 105.0; SMILES [NH3+][C@H](CO)C(=O)[O-]; InChIKey MTCFGRXMJLQNBG-UWTATZPHSA-N

Synonyms: (2R)-2-ammonio-3-hydroxypropanoate; D-serine zwitterion

KEGG C00740; MetaCyc D-SERINE; ChEBI 35247; BiGG ser__D

Formed in:
- L-Serine <=> D-Serine (rxn00425, EC 5.1.1.10, 5.1.1.18)
- H2O + D-O-Phosphoserine => Phosphate + D-Serine (rxn02046, EC 3.1.3.3)
- H+ [outside] + D-Serine [outside] <=> H+ [inside] + D-Serine [inside] (rxn05649, EC 2.A.3.1.-)
- D-Serine [inside] <=> D-Serine [outside] (rxn08373)
- D-Cysteine => D-Serine (rxn15367)
- D-Serine [inside] + Na+ [inside] <=> D-Serine [outside] + Na+ [outside] (rxn56497)
Consumed in:
- D-Serine => NH3 + Pyruvate (rxn00166, EC 4.3.1.18)
- L-Arginine + D-Serine => Ornithine + D-Lombricine (rxn02047)
- NADP + D-Serine <=> NADPH + H+ + 2-Aminomalonate semialdehyde (rxn08371)
- D-Serine + D-Arginine => D-Ornithine + D-Lombricine (rxn15372)
- ATP + D-Alanine + D-Serine <=> ADP + Phosphate + H+ + D-Alanyl-D-serine (rxn16437, EC 6.3.2.35)
- D-Serine + CPLX0-7713 <=> CPLX0-7714 (rxn28715)
- D-Serine + Amino acid(Arg-) => D-Lombricine + Ornithine (rxn39369)
- D-Serine <=> H2O + Dehydroalanine (rxn45458)
- H2O + D-Serine + Sulfur-Acceptors <=> NH3 + 2 H+ + Hydroxypyruvate + Donor-H2 (rxn50592)